Automatic matches of the figure's words to Homo sapiens gene names (unchecked): EGF, PTEN, TSC1, TSC2, RHEB, DEPTOR, MTOR, EIF4E

Caption: Effects of metformin on hepatocyte energy status and the mammalian target of rapamycin pathway, in turn affecting metabolism and inflammation. 4E-BP: 4 eukaryotic-binding protein; ACC: Acetyl-CoA carboxylase; PKB: Protein kinase B; AMPK: Adenosine monophosphate kinase; cAMP: Cyclic adenosine monophosphate; DEPTOR: DEP domain-containing mTOR interacting protein; EGF: Epidermal growth factor; eIF4E: Eukaryotic translation initiation factor 4E; FFAs: Free fatty acids; HIF-1α: Hypoxia-inducible factor-1 alpha; IGF: Insulin growth factor; LKB1: Liver kinase B1; mLSTB: Mammalian lethal with SEC13 protein B; mTOR: Mammalian target of rapamycin; PI3K: Phosphoinositol 3 kinase; PKA: Protein kinase A; PPARγ: Peroxisome proliferator-activated receptor gamma; PRAS40: Proline-rich Akt substrate of 40 kDa; RAPTOR: Regulatory-associated protein of mTOR; Rheb: Ras homolog enriched in brain; RTK: Receptor tyrosine kinase; SREBP: Sterol regulatory element-binding proteins; TSC: Tumor suppressor complex; VEGF: Vascular endothelial growth factor.
Paper: Systematic review: Preventive and therapeutic applications of metformin in liver disease. Aparna Bhat, et al. World J Hepatol. 2015 Jun 28;7(12):1652-1659. PMC4483546, F1
Pathway figure: Metformin on hepatocyte energy status and the mammalian target of rapamycin pathway, in turn affecting metabolism and inflammation
